Relations of Homo sapiens USP46-DT in Comparative Toxicogenomics Database, through Pathway Commons

USP46-DT is affected by BKM120 [PMID 36139627]; all-trans-retinoic acid [PMID 23724009]; aristolochic acid A [PMID 33212167]; bisphenol A [PMID 31715268]; butanal [PMID 26079696]; sotorasib [PMID 36139627]; trametinib [PMID 36139627].